musk xylene
Oncorhynchus mykiss, Comparative Toxicogenomics Database, MeSH C031447

Musk xylene results in decreased expression of mRNA:
- CYP1A1 (PMID 21645612)
